The Cytoplasmic Membrane-Periplasmic Auxiliary-2 (MPA2) Family (TC 8.A.4)

Transporter Classification Database family. Class 8: Accessory Factors Involved in Transport; subclass 8.A: Auxiliary transport proteins. 3 transport systems.

8.A.4.1.1  MPA2 protein component of an ABC-type capsular polysaccharide export system Gram-negative bacteria KpsE of E. coli
  Protein: kpsE (P42501) - Capsule polysaccharide export inner-membrane protein KpsE - Escherichia coli - 2 TMS - Cell inner membrane / Multi-pass membrane protein
  PMIDs: 8253690

8.A.4.2.1  MPA2 protein component of an ABC-type capsular polysaccharide export system. (functions with 3.A.1.101.3 (ABC) and 1.B.18.2.3 (OMA)) (Larue et al., 2011)
  Example: CtrB of Neisseria meningitidis [Gram-negative bacteria]
  Protein: ctrB (P32014) - Capsule polysaccharide export inner-membrane protein CtrB - Neisseria meningitidis serogroup B (strain ATCC BAA-335 / MC58) - 2 TMS - Cell inner membrane / Multi-pass membrane protein
  PMIDs: 1659649, 10710307

8.A.4.2.2  MPA2 component of the ABC-type Vi polysaccharide exporter (Hashimoto et al., 1993)Gram-negative bacteriaVexD of Salmonella typhi (P43111)
  Protein: vexD (P43111) - Vi polysaccharide export inner-membrane protein VexD - Salmonella typhi - 2 TMS - Cell inner membrane / Multi-pass membrane protein
  PMIDs: 8331073, 11677608, 12644504